Glycolysis / Gluconeogenesis (SBML model, repository biomodels-net/path2models) (part 2 of 2)

Organism: Saccharomyces cerevisiae S288C
Annotated as: KEGG sce00010, GO:0006096, GO:0006094

Model of “Glycolysis / Gluconeogenesis” in “Saccharomyces cerevisiae S288C”
Glycolysis is the process of converting glucose into pyruvate and generating small amounts of ATP (energy) and NADH (reducing power). It is a central pathway that produces important precursor metabolites: six-carbon compounds of glucose-6P and fructose-6P and three-carbon compounds of glycerone-P, glyceraldehyde-3P, glycerate-3P, phosphoenolpyruvate, and pyruvate [MD:M00001]. Acetyl-CoA, another important precursor metabolite, is produced by oxidative decarboxylation of pyruvate [MD:M00307]. When the enzyme genes of this pathway are examined in completely sequenced genomes, the reaction steps of three-carbon compounds from glycerone-P to pyruvate form a conserved core module [MD:M00002], which is found in almost all organisms and which often corresponds to operon structures in bacterial genomes. Gluconeogenesis is a synthesis pathway of glucose from noncarbohydrate precursors. It is essentially a reversal of glycolysis with minor variations of alternative paths [MD:M00003].
Original Entry
KGML comment: “Creation date: Feb 4, 2011 15:59:45 +0900 (GMT+09:00)”
KGML version was: 0.71
This file has been generated by KEGGtranslator version 1.2.0

- K08074...: symbol K08074; initial 1; KEGG K08074; KEGG K00918; GeneID 83440; GeneID 748791; GeneID 100173850; GeneID 699257; GeneID 72141; GeneID 315722. Original Kegg Entry Description for “ADPGK”: ADP-dependent glucokinase [EC:2.7.1.147] Description for “pfkC”: ADP-dependent phosphofructokinase/glucokinase [EC:2.7.1.146 2.7.1.147]
- K08074...: symbol K08074_1; initial 1; KEGG K08074; KEGG K00918; GeneID 83440; GeneID 748791; GeneID 100173850; GeneID 699257; GeneID 72141; GeneID 315722. Original Kegg Entry Description for “ADPGK”: ADP-dependent glucokinase [EC:2.7.1.147] Description for “pfkC”: ADP-dependent phosphofructokinase/glucokinase [EC:2.7.1.146 2.7.1.147]
- E1.1.2.8: symbol E1128; initial 1; KEGG K00114; GeneID 100298877. Original Kegg Entry Description for “E1.1.2.8”: alcohol dehydrogenase (cytochrome c) [EC:1.1.2.8]
- TPP: initial 1; KEGG C00068; CHEBI:9532. Original Kegg Entry ThPP All given names: Thiamin diphosphate Thiamine diphosphate Thiamin pyrophosphate TPP ThPP Formula: C12H19N4O7P2S
- NAD: initial 1; KEGG C00003; CHEBI:15846. Original Kegg Entry Nadide All given names: NAD+ NAD Nicotinamide adenine dinucleotide DPN Diphosphopyridine nucleotide Nadide Formula: C21H28N7O14P2
- H2O: initial 1; KEGG C00001; CHEBI:15377. Original Kegg Entry Water All given names: H2O Water Formula: H2O
- NADH: initial 1; KEGG C00004; CHEBI:16908. Original Kegg Entry Reduced nicotinamide adenine dinucleotide All given names: NADH DPNH Reduced nicotinamide adenine dinucleotide Formula: C21H29N7O14P2
- H+: symbol H; initial 1; KEGG C00080; CHEBI:15378. Original Kegg Entry Hydron All given names: H+ Hydron Formula: H
- NAD-aldehyde dehydrogenase: symbol NADaldehyde_dehydrogenase; initial 1; EC 1.2.1.3; GeneID 217; GeneID 452252; GeneID 100171557; GeneID 695383; GeneID 110695; GeneID 24188; GeneID 478991. Original Kegg Entry aldehyde dehydrogenase (NAD) All given names: aldehyde dehydrogenase (NAD+) CoA-independent aldehyde dehydrogenase m-methylbenzaldehyde dehydrogenase NAD-aldehyde dehydrogenase NAD-dependent 4-hydroxynonenal dehydrogenase NAD-dependent aldehyde dehydrogenase NAD-linked aldehyde dehydrogenase propionaldehyde dehydrogenase aldehyde dehydrogenase (NAD) CAS number: 9028-86-8
- TPN: initial 1; KEGG C00006; CHEBI:18009. Original Kegg Entry Triphosphopyridine nucleotide All given names: NADP+ NADP Nicotinamide adenine dinucleotide phosphate beta-Nicotinamide adenine dinucleotide phosphate TPN Triphosphopyridine nucleotide Formula: C21H29N7O17P3
- TPNH: initial 1; KEGG C00005; CHEBI:16474. Original Kegg Entry Reduced nicotinamide adenine dinucleotide phosphate All given names: NADPH TPNH Reduced nicotinamide adenine dinucleotide phosphate Formula: C21H30N7O17P3
- aldehyde dehydrogenase (NADP): symbol aldehyde_dehydrogenase_NADP; initial 1; EC 1.2.1.4. Original Kegg Entry aldehyde dehydrogenase (NADP) All given names: aldehyde dehydrogenase (NADP+) NADP-acetaldehyde dehydrogenase NADP-dependent aldehyde dehydrogenase aldehyde dehydrogenase (NADP) CAS number: 9028-87-9
- ALDH: initial 1; EC 1.2.1.5; GeneID 218; GeneID 453686; GeneID 100446485; GeneID 694231; GeneID 11670; GeneID 25375; GeneID 476003. Original Kegg Entry ALDH All given names: aldehyde dehydrogenase [NAD(P)+] aldehyde dehydrogenase [NAD(P)+] ALDH CAS number: 9028-88-0
- retinal reductase: symbol retinal_reductase; initial 1; EC 1.1.1.71. Original Kegg Entry alcohol dehydrogenase [NAD(P)] All given names: alcohol dehydrogenase [NAD(P)+] retinal reductase aldehyde reductase (NADPH/NADH) alcohol dehydrogenase [NAD(P)] CAS number: 37250-10-5
- retinal reductase: symbol retinal_reductase_1; initial 1; EC 1.1.1.71. Original Kegg Entry alcohol dehydrogenase [NAD(P)] All given names: alcohol dehydrogenase [NAD(P)+] retinal reductase aldehyde reductase (NADPH/NADH) alcohol dehydrogenase [NAD(P)] CAS number: 37250-10-5
- CO2: initial 1; KEGG C00011; CHEBI:16526. Original Kegg Entry Carbon dioxide All given names: CO2 Carbon dioxide Formula: CO2
- acetolactate synthase: symbol acetolactate_synthase; initial 1; EC 2.2.1.6; GeneID 100199687; GeneID 100246801; GeneID 4329450; GeneID 100274341. Original Kegg Entry acetolactic synthetase All given names: acetolactate synthase alpha-acetohydroxy acid synthetase alpha-acetohydroxyacid synthase alpha-acetolactate synthase alpha-acetolactate synthetase acetohydroxy acid synthetase acetohydroxyacid synthase acetolactate pyruvate-lyase (carboxylating) acetolactic synthetase CAS number: 9027-45-6
- CoA: initial 1; KEGG C00010; CHEBI:15346. Original Kegg Entry CoA-SH All given names: CoA Coenzyme A CoA-SH Formula: C21H36N7O16P3S
- ATP: initial 1; KEGG C00002; CHEBI:15422. Original Kegg Entry Adenosine 5'-triphosphate All given names: ATP Adenosine 5'-triphosphate Formula: C10H16N5O13P3
- ADP: initial 1; KEGG C00008; CHEBI:16761. Original Kegg Entry Adenosine 5'-diphosphate All given names: ADP Adenosine 5'-diphosphate Formula: C10H15N5O10P2
- Phosphate: initial 1; KEGG C00009; CHEBI:18367. Original Kegg Entry Orthophosphoric acid All given names: Orthophosphate Phosphate Phosphoric acid Orthophosphoric acid Formula: H3PO4
- triosephosphate dehydrogenase (NAD(P)): symbol triosephosphate_dehydrogenase_NADP; initial 1; EC 1.2.1.59. Original Kegg Entry glyceraldehyde-3-phosphate dehydrogenase (NAD(P)) (phosphorylating) All given names: glyceraldehyde-3-phosphate dehydrogenase (NAD(P)+) (phosphorylating) triosephosphate dehydrogenase (NAD(P)) glyceraldehyde-3-phosphate dehydrogenase (NAD(P)) (phosphorylating) CAS number: 39369-25-0
- glucose phosphomutase: symbol glucose_phosphomutase; initial 1; EC 5.4.2.5. Original Kegg Entry glucose-1-phosphate phosphotransferase All given names: phosphoglucomutase (glucose-cofactor) glucose phosphomutase glucose-1-phosphate phosphotransferase CAS number: 37278-22-1
- glucose-6-phosphate 1-epimerase: symbol glucose6phosphate_1epimerase; initial 1; EC 5.1.3.15; GeneID 100185149; GeneID 756671; GeneID 100115453; GeneID 660753; GeneID 100159252; GeneID 100243178; GeneID 4327164. Original Kegg Entry glucose-6-phosphate 1-epimerase CAS number: 37259-65-7
- AMP: initial 1; KEGG C00020; CHEBI:16027. Original Kegg Entry Adenosine 5'-phosphate All given names: AMP Adenosine 5'-monophosphate Adenylic acid Adenylate 5'-AMP 5'-Adenylic acid 5'-Adenosine monophosphate Adenosine 5'-phosphate Formula: C10H14N5O7P
- PPi: initial 1; KEGG C00013; CHEBI:18361; CHEBI:29888. Original Kegg Entry PPi All given names: Diphosphate Diphosphoric acid Pyrophosphate Pyrophosphoric acid PPi Formula: H4P2O7

Reactions
1. rn:R00710: Ethanal + NAD + H2O <=> Acetate + NADH + H+
   enzymatic catalysts: ALD5..., NAD-aldehyde dehydrogenase
   KEGG R00710, KEGG rn00010, KEGG rn00620, KEGG rn01100, KEGG rn01110, KEGG rn01120
   Definition of “RN:R00710”: Acetaldehyde + NAD+ + H2O <=> Acetate + NADH + H+ Equation for “RN:R00710”: C00084 + C00003 + C00001 <=> C00033 + C00004 + C00080 Occurs in: Glycolysis / Gluconeogenesis Pyruvate metabolism Metabolic pathways Biosynthesis of secondary metabolites Microbial metabolism in diverse environments
2. rn:R00711: Ethanal + TPN <=> Acetate + TPNH
   enzymatic catalysts: ALDH, aldehyde dehydrogenase (NADP), ALD3...
   KEGG R00711, KEGG rn00010, KEGG rn00620, KEGG rn01100, KEGG rn01120
   Definition of “RN:R00711”: Acetaldehyde + NADP+ + H2O <=> Acetate + NADPH + H+ Equation for “RN:R00711”: C00084 + C00006 + C00001 <=> C00033 + C00005 + C00080 Occurs in: Glycolysis / Gluconeogenesis Pyruvate metabolism Metabolic pathways Microbial metabolism in diverse environments
3. rn:R00755: 2-Hydroxyethyl-ThPP => Ethanal
   enzymatic catalyst: THI3
   KEGG R00755, KEGG rn00010, KEGG rn01100
   Definition of “RN:R00755”: Acetaldehyde + Thiamin diphosphate <=> 2-(alpha-Hydroxyethyl)thiamine diphosphate Equation for “RN:R00755”: C00084 + C00068 <=> C05125 Occurs in: Glycolysis / Gluconeogenesis Metabolic pathways
4. rn:R00746: Ethanol <=> Ethanal
   enzymatic catalysts: retinal reductase (retinal_reductase), ADH7
   KEGG R00746, KEGG rn00010, KEGG rn01100, KEGG rn01110, KEGG rn01120
   Definition of “RN:R00746”: Ethanol + NADP+ <=> Acetaldehyde + NADPH + H+ Equation for “RN:R00746”: C00469 + C00006 <=> C00084 + C00005 + C00080 Occurs in: Glycolysis / Gluconeogenesis Metabolic pathways Biosynthesis of secondary metabolites Microbial metabolism in diverse environments
5. rn:R00754: Ethanol <=> Ethanal
   enzymatic catalysts: ADH5..., eutG, retinal reductase (retinal_reductase_1)
   KEGG R00754, KEGG rn00010, KEGG rn01100, KEGG rn01110, KEGG rn01120
   Definition of “RN:R00754”: Ethanol + NAD+ <=> Acetaldehyde + NADH + H+ Equation for “RN:R00754”: C00469 + C00003 <=> C00084 + C00004 + C00080 Occurs in: Glycolysis / Gluconeogenesis Metabolic pathways Biosynthesis of secondary metabolites Microbial metabolism in diverse environments
6. rn:R00014: TPP + Pyruvate => 2-Hydroxyethyl-ThPP + CO2
   enzymatic catalysts: PDB1... (PDB1), acetolactate synthase, THI3 (THI3_1)
   KEGG R00014, KEGG rn00010, KEGG rn00020, KEGG rn00290, KEGG rn00620, KEGG rn00650, KEGG rn01100, KEGG rn01110
   Definition of “RN:R00014”: Pyruvate + Thiamin diphosphate <=> 2-(alpha-Hydroxyethyl)thiamine diphosphate + CO2 Equation for “RN:R00014”: C00022 + C00068 <=> C05125 + C00011 Occurs in: Glycolysis / Gluconeogenesis Citrate cycle (TCA cycle) Valine leucine and isoleucine biosynthesis Pyruvate metabolism Butanoate metabolism Metabolic pathways Biosynthesis of secondary metabolites Microbial metabolism in diverse environments
7. rn:R03270: 2-Hydroxyethyl-ThPP + Lipoamide-E => S-Acetyldihydrolipoamide-E + TPP
   enzymatic catalyst: PDB1... (PDB1_1)
   KEGG R03270, KEGG rn00010, KEGG rn00020, KEGG rn00620, KEGG rn01110, KEGG rn01120
   Definition of “RN:R03270”: 2-(alpha-Hydroxyethyl)thiamine diphosphate + Enzyme N6-(lipoyl)lysine <=> [Dihydrolipoyllysine-residue acetyltransferase] S-acetyldihydrolipoyllysine + Thiamin diphosphate Equation for “RN:R03270”: C05125 + C15972 <=> C16255 + C00068 Occurs in: Glycolysis / Gluconeogenesis Citrate cycle (TCA cycle) Pyruvate metabolism Biosynthesis of secondary metabolites Microbial metabolism in diverse environments
8. rn:R02569: Acetyl-CoA + Dihydrolipoamide-E <=> S-Acetyldihydrolipoamide-E + CoA
   enzymatic catalyst: LAT1
   KEGG R02569, KEGG rn00010, KEGG rn00020, KEGG rn00620, KEGG rn01110, KEGG rn01120
   Definition of “RN:R02569”: Acetyl-CoA + Enzyme N6-(dihydrolipoyl)lysine <=> CoA + [Dihydrolipoyllysine-residue acetyltransferase] S-acetyldihydrolipoyllysine Equation for “RN:R02569”: C00024 + C15973 <=> C00010 + C16255 Occurs in: Glycolysis / Gluconeogenesis Citrate cycle (TCA cycle) Pyruvate metabolism Biosynthesis of secondary metabolites Microbial metabolism in diverse environments
9. rn:R00200: PEP + ATP => Pyruvate + ADP
   enzymatic catalyst: CDC19
   KEGG R00200, KEGG rn00010, KEGG rn00230, KEGG rn00620, KEGG rn00710, KEGG rn01100, KEGG rn01110, KEGG rn01120
   Definition of “RN:R00200”: ATP + Pyruvate <=> ADP + Phosphoenolpyruvate Equation for “RN:R00200”: C00002 + C00022 <=> C00008 + C00074 Occurs in: Glycolysis / Gluconeogenesis Purine metabolism Pyruvate metabolism Carbon fixation in photosynthetic organisms Metabolic pathways Biosynthesis of secondary metabolites Microbial metabolism in diverse environments
10. rn:R00658: 2-Phospho-D-glycerate <=> PEP
   enzymatic catalyst: ENO1
   KEGG R00658, KEGG rn00010, KEGG rn00680, KEGG rn01100, KEGG rn01110, KEGG rn01120
   Definition of “RN:R00658”: 2-Phospho-D-glycerate <=> Phosphoenolpyruvate + H2O Equation for “RN:R00658”: C00631 <=> C00074 + C00001 Occurs in: Glycolysis / Gluconeogenesis Methane metabolism Metabolic pathways Biosynthesis of secondary metabolites Microbial metabolism in diverse environments
11. rn:R01518: 2-Phospho-D-glycerate <=> 3-Phosphoglycerate
   enzymatic catalyst: GPM2...
   KEGG R01518, KEGG rn00010, KEGG rn00680, KEGG rn01100, KEGG rn01110, KEGG rn01120
   Definition of “RN:R01518”: 2-Phospho-D-glycerate <=> 3-Phospho-D-glycerate Equation for “RN:R01518”: C00631 <=> C00197 Occurs in: Glycolysis / Gluconeogenesis Methane metabolism Metabolic pathways Biosynthesis of secondary metabolites Microbial metabolism in diverse environments
12. rn:R01061: Glyceraldehyde 3-phosphate + Phosphate <=> 1,3-Bisphospho-D-glycerate
   enzymatic catalysts: triosephosphate dehydrogenase (NAD(P)), TDH3
   KEGG R01061, KEGG rn00010, KEGG rn00710, KEGG rn01100, KEGG rn01110, KEGG rn01120
   Definition of “RN:R01061”: D-Glyceraldehyde 3-phosphate + Orthophosphate + NAD+ <=> 3-Phospho-D-glyceroyl phosphate + NADH + H+ Equation for “RN:R01061”: C00118 + C00009 + C00003 <=> C00236 + C00004 + C00080 Occurs in: Glycolysis / Gluconeogenesis Carbon fixation in photosynthetic organisms Metabolic pathways Biosynthesis of secondary metabolites Microbial metabolism in diverse environments
13. rn:R01015: Glyceraldehyde 3-phosphate <=> Glycerone phosphate
   enzymatic catalyst: TPI1
   KEGG R01015, KEGG rn00010, KEGG rn00051, KEGG rn00562, KEGG rn00710, KEGG rn01100, KEGG rn01110, KEGG rn01120
   Definition of “RN:R01015”: D-Glyceraldehyde 3-phosphate <=> Glycerone phosphate Equation for “RN:R01015”: C00118 <=> C00111 Occurs in: Glycolysis / Gluconeogenesis Fructose and mannose metabolism Inositol phosphate metabolism Carbon fixation in photosynthetic organisms Metabolic pathways Biosynthesis of secondary metabolites Microbial metabolism in diverse environments
14. rn:R01070: beta-D-Fructose 1,6-bisphosphate <=> Glycerone phosphate + Glyceraldehyde 3-phosphate
   enzymatic catalyst: FBA1
   KEGG R01070, KEGG rn00010, KEGG rn00030, KEGG rn00051, KEGG rn01100, KEGG rn01110, KEGG rn01120
   Definition of “RN:R01070”: beta-D-Fructose 1,6-bisphosphate <=> Glycerone phosphate + D-Glyceraldehyde 3-phosphate Equation for “RN:R01070”: C05378 <=> C00111 + C00118 Occurs in: Glycolysis / Gluconeogenesis Pentose phosphate pathway Fructose and mannose metabolism Metabolic pathways Biosynthesis of secondary metabolites Microbial metabolism in diverse environments
15. rn:R04779: beta-D-Fructose 6-phosphate => beta-D-Fructose 1,6-bisphosphate
   enzymatic catalyst: PFK1...
   KEGG R04779, KEGG rn00010, KEGG rn00030, KEGG rn00051, KEGG rn00680, KEGG rn01100, KEGG rn01110, KEGG rn01120
   Definition of “RN:R04779”: ATP + beta-D-Fructose 6-phosphate <=> ADP + beta-D-Fructose 1,6-bisphosphate Equation for “RN:R04779”: C00002 + C05345 <=> C00008 + C05378 Occurs in: Glycolysis / Gluconeogenesis Pentose phosphate pathway Fructose and mannose metabolism Methane metabolism Metabolic pathways Biosynthesis of secondary metabolites Microbial metabolism in diverse environments
16. rn:R04780: beta-D-Fructose 1,6-bisphosphate => beta-D-Fructose 6-phosphate
   enzymatic catalyst: FBP1
   KEGG R04780, KEGG rn00010, KEGG rn00030, KEGG rn00051, KEGG rn01100, KEGG rn01110, KEGG rn01120
   Definition of “RN:R04780”: beta-D-Fructose 1,6-bisphosphate + H2O <=> beta-D-Fructose 6-phosphate + Orthophosphate Equation for “RN:R04780”: C05378 + C00001 <=> C05345 + C00009 Occurs in: Glycolysis / Gluconeogenesis Pentose phosphate pathway Fructose and mannose metabolism Metabolic pathways Biosynthesis of secondary metabolites Microbial metabolism in diverse environments
17. rn:R02740: alpha-D-Glucose 6-phosphate <=> beta-D-Fructose 6-phosphate
   enzymatic catalyst: PGI1
   KEGG R02740, KEGG rn00010, KEGG rn00030, KEGG rn00500, KEGG rn00520, KEGG rn01100, KEGG rn01110, KEGG rn01120
   Definition of “RN:R02740”: alpha-D-Glucose 6-phosphate <=> beta-D-Fructose 6-phosphate Equation for “RN:R02740”: C00668 <=> C05345 Occurs in: Glycolysis / Gluconeogenesis Pentose phosphate pathway Starch and sucrose metabolism Amino sugar and nucleotide sugar metabolism Metabolic pathways Biosynthesis of secondary metabolites Microbial metabolism in diverse environments
18. rn:R00959: Cori ester <=> alpha-D-Glucose 6-phosphate
   enzymatic catalysts: PGM1..., glucose phosphomutase
   KEGG R00959, KEGG rn00010, KEGG rn00052, KEGG rn00500, KEGG rn00520, KEGG rn01100, KEGG rn01110, KEGG rn01120
   Definition of “RN:R00959”: D-Glucose 1-phosphate <=> alpha-D-Glucose 6-phosphate Equation for “RN:R00959”: C00103 <=> C00668 Occurs in: Glycolysis / Gluconeogenesis Galactose metabolism Starch and sucrose metabolism Amino sugar and nucleotide sugar metabolism Metabolic pathways Biosynthesis of secondary metabolites Microbial metabolism in diverse environments
19. rn:R03321: beta-D-Glucose 6-phosphate <=> beta-D-Fructose 6-phosphate
   enzymatic catalyst: PGI1 (PGI1_1)
   KEGG R03321, KEGG rn00010, KEGG rn01100, KEGG rn01110, KEGG rn01120
   Definition of “RN:R03321”: beta-D-Glucose 6-phosphate <=> beta-D-Fructose 6-phosphate Equation for “RN:R03321”: C01172 <=> C05345 Occurs in: Glycolysis / Gluconeogenesis Metabolic pathways Biosynthesis of secondary metabolites Microbial metabolism in diverse environments
20. rn:R01600: beta-D-Glucose => beta-D-Glucose 6-phosphate
   enzymatic catalysts: GLK1, K12407... (K12407)
   KEGG R01600, KEGG rn00010, KEGG rn01110, KEGG rn01120
   Definition of “RN:R01600”: ATP + beta-D-Glucose <=> ADP + beta-D-Glucose 6-phosphate Equation for “RN:R01600”: C00002 + C00221 <=> C00008 + C01172 Occurs in: Glycolysis / Gluconeogenesis Biosynthesis of secondary metabolites Microbial metabolism in diverse environments
21. rn:R02739: alpha-D-Glucose 6-phosphate <=> beta-D-Glucose 6-phosphate
   enzymatic catalysts: glucose-6-phosphate 1-epimerase, YMR099C, PGI1 (PGI1_2)
   KEGG R02739, KEGG rn00010, KEGG rn00030, KEGG rn01100, KEGG rn01110, KEGG rn01120
   Definition of “RN:R02739”: alpha-D-Glucose 6-phosphate <=> beta-D-Glucose 6-phosphate Equation for “RN:R02739”: C00668 <=> C01172 Occurs in: Glycolysis / Gluconeogenesis Pentose phosphate pathway Metabolic pathways Biosynthesis of secondary metabolites Microbial metabolism in diverse environments
22. rn:R01602: alpha-D-Glucose <=> beta-D-Glucose
   enzymatic catalyst: GAL10
   KEGG R01602, KEGG rn00010, KEGG rn01110, KEGG rn01120
   Definition of “RN:R01602”: alpha-D-Glucose <=> beta-D-Glucose Equation for “RN:R01602”: C00267 <=> C00221 Occurs in: Glycolysis / Gluconeogenesis Biosynthesis of secondary metabolites Microbial metabolism in diverse environments
23. rn:R01786: alpha-D-Glucose => alpha-D-Glucose 6-phosphate
   enzymatic catalysts: K12407... (K12407_1), GLK1 (GLK1_1)
   KEGG R01786, KEGG rn00010, KEGG rn00052, KEGG rn00500, KEGG rn00520, KEGG rn01100, KEGG rn01110, KEGG rn01120
   Definition of “RN:R01786”: ATP + alpha-D-Glucose <=> ADP + alpha-D-Glucose 6-phosphate Equation for “RN:R01786”: C00002 + C00267 <=> C00008 + C00668 Occurs in: Glycolysis / Gluconeogenesis Galactose metabolism Starch and sucrose metabolism Amino sugar and nucleotide sugar metabolism Metabolic pathways Biosynthesis of secondary metabolites Microbial metabolism in diverse environments
24. rn:R07618: Dihydrolipoamide-E <=> Lipoamide-E
   enzymatic catalyst: LPD1
   KEGG R07618, KEGG rn00010, KEGG rn00020, KEGG rn00280, KEGG rn00620, KEGG rn01100, KEGG rn01110, KEGG rn01120
   Definition of “RN:R07618”: Enzyme N6-(dihydrolipoyl)lysine + NAD+ <=> Enzyme N6-(lipoyl)lysine + NADH + H+ Equation for “RN:R07618”: C15973 + C00003 <=> C15972 + C00004 + C00080 Occurs in: Glycolysis / Gluconeogenesis Citrate cycle (TCA cycle) Valine leucine and isoleucine degradation Pyruvate metabolism Metabolic pathways Biosynthesis of secondary metabolites Microbial metabolism in diverse environments
25. rn:R01512: 3-Phosphoglycerate <=> 1,3-Bisphospho-D-glycerate
   enzymatic catalyst: PGK1
   KEGG R01512, KEGG rn00010, KEGG rn00710, KEGG rn01100, KEGG rn01110, KEGG rn01120
   Definition of “RN:R01512”: ATP + 3-Phospho-D-glycerate <=> ADP + 3-Phospho-D-glyceroyl phosphate Equation for “RN:R01512”: C00002 + C00197 <=> C00008 + C00236 Occurs in: Glycolysis / Gluconeogenesis Carbon fixation in photosynthetic organisms Metabolic pathways Biosynthesis of secondary metabolites Microbial metabolism in diverse environments
26. rn:R00341: Oxaloacetate => PEP
   enzymatic catalyst: PCK1
   KEGG R00341, KEGG rn00010, KEGG rn00020, KEGG rn00620, KEGG rn00710, KEGG rn01100, KEGG rn01110, KEGG rn01120
   Definition of “RN:R00341”: ATP + Oxaloacetate <=> ADP + Phosphoenolpyruvate + CO2 Equation for “RN:R00341”: C00002 + C00036 <=> C00008 + C00074 + C00011 Occurs in: Glycolysis / Gluconeogenesis Citrate cycle (TCA cycle) Pyruvate metabolism Carbon fixation in photosynthetic organisms Metabolic pathways Biosynthesis of secondary metabolites Microbial metabolism in diverse environments
27. rn:R00235: Acetate => Acetyl-CoA + AMP + PPi
   enzymatic catalyst: ACS1
   KEGG R00235, KEGG rn00010, KEGG rn00680, KEGG rn00720, KEGG rn01100, KEGG rn01110, KEGG rn01120
   Definition of “RN:R00235”: ATP + Acetate + CoA <=> AMP + Diphosphate + Acetyl-CoA Equation for “RN:R00235”: C00002 + C00033 + C00010 <=> C00020 + C00013 + C00024 Occurs in: Glycolysis / Gluconeogenesis Methane metabolism Carbon fixation pathways in prokaryotes Metabolic pathways Biosynthesis of secondary metabolites Microbial metabolism in diverse environments